Organism: Homo sapiens
Location: Cell membrane; Multi-pass membrane protein
General function: Involved in G-protein coupled receptor protein signaling pathway
Specific function: This is a receptor for the tachykinin neuropeptide substance K (neurokinin A). It is associated with G proteins that activate a phosphatidylinositol-calcium second messenger system. The rank order of affinity of this receptor to tachykinins is:substance K > neuromedin-K > substance P
Domains: 7tm_1 (PF00001)

Associated metabolites
Calcium; Neurokinin A

Gene Ontology
Component: plasma membrane; membrane part; intrinsic to membrane; integral to membrane; membrane; cell part
Function: receptor activity; peptide receptor activity; peptide receptor activity, g-protein coupled; signal transducer activity; molecular transducer activity; neuropeptide receptor activity; tachykinin receptor activity
Process: signaling; g-protein coupled receptor protein signaling pathway; cell surface receptor linked signaling pathway; signaling pathway

References
PMID 14702039, PMID 15489334, PMID 2173708, PMID 1845990, PMID 1659296, PMID 1659297, PMID 1710456, PMID 1848773

Protein: Substance-K receptor (gene TACR2, UniProt P21452, HMDBP07843, locus 10q11-q21); also called NK-2 receptor, NK-2R, Neurokinin A receptor, SKR, Tachykinin receptor 2